genistin gentiobioside biosynthesis

Organisms with evidence: Catharanthus roseus
Source: PlantCyc 17.0

Steps:
1. UDP-α-D-glucose + genistin => genistin 7-gentiobioside + UDP + H+ (EC 2.4.1; RXN-13831)
   enzyme: genistein-3-O-glucoside 1,6-glucosyltransferase [Catharanthus roseus], encoded by UGT3; activated by (-)-methyl jasmonate; evidence: PMID 19561332. Note: The cDNA encoding a flavonoid glucoside 1,6-glucosyltransferase was identified from a cDNA library of methyl jasmonate induced Catharanthus roseus cultured cells. The cDNA was expressed in Escherichia coli, purified and characterized with regard to molecular function and catalytic properties. The flavonoid glucoside 1,6-glucosyltransferase (UGT3) was able to catalyze the sequential sugar chain elongation of quercetin-3-glucoside to yield, over time, quercetin-3-gentiobioside, quercetin-3-gentiotrioside and quercetin-3-gentiotetraside. UGT3 only exhibited activity with β-D-glucose and catalyzed the 1,6-addition of β-D-glucose to another β-D-glucose molecule, hence forming gentiosides of varying length. The enzyme did not work on aglycones but accepted a broader spectrum of glucosylated phenolics including flavonole, flavone, isoflavone, polyketide and lignans. It appears that with regard to turnover efficiency (Kcat) the number of hydroxyl groups on ring B influences the enzyme activity. The glucosidic conversion of flavonoids with single 4'-OH groups on the B-ring was more efficient than with flavonoids possessing multiple hydroxyl groups. These results indicate that UGT3 recognizes both aglycone and glycone structure of potential substrates. A homology-based model structure of UGT3 docked with quercetin-3-glucoside and β-D-glucose indicated the importance of His125 and Asn206 for providing a wide enough pocket for the flavonoid glucosides to bind. His125 was also involved in the acceptor stabilization in the active center. UGT3 transcripts were only detected in leaves of Catharanthus roseus. The in vivo function of UGT3 as flavonoid glucosyltransferase remains to be shown as flavonoid gentiosides have not yet been reported from Catharanthus indicating another or additional function of the glucosyltransferase in xenobitics detoxification.

Genes (1): UGT3

Identifier: PWY-7145
Pathway class: Isoflavonoid Biosynthesis
Linked pathways: genistin -> genistein conjugates interconversion
Expected taxonomic range: Magnoliopsida
References: PMID 22953905, 22617716, 22644850, 22314287, 11730862, 19561332

Summary:
Genistin is involved in the conjugation circle of genistein which facilitates the transportation, storage and bioactivation of the isoflavone in the metabolic grid of defense in plants (see genistein conjugates interconversion) [PMID 11730862]. In addition isoflavones such as genistin and further glucosylated derivatives are valuable pharmaceutical constituents in human food which have been shown to induce cancer cell apoptosis [PMID 22953905], are considered nonhazardous because of their non-teratogenic nature [PMID 22617716], have anti-inflammatory and anti-oxidative properties [PMID 22644850] and are appraised overall as dietary components exerting anti-invasive and anti-metastatic activities [PMID 22314287]. The genistin 1,6-glucosyltransferase which glucosylates the (1->6) position of the glucose moiety of genistin hence forming genistin 7-gentiobioside is characterized as a multifunctional enzyme [PMID 19561332]. However, the regiospecificity of the glucosylation demonstrated towards a number of phenolics indicates the preference of flavonols and isoflavones. The occurrence and physiological role of the various flavonol gentiobiosides remains to be shown.
